Pathway: riboflavin biosynthesis
Organism: Acinetobacter baumannii (strain AB307-0294)

Class: Cofactor biosynthesis

Sub-pathway: 5-amino-6-(D-ribitylamino)uracil from GTP
Step 1 of 4: GTP cyclohydrolase-2, gene ribA (ABBFA_000404), UniProt B7GVX4, EC 3.5.4.25
  GTP + 4 H2O = 2,5-diamino-6-hydroxy-4-(5-phosphoribosylamino)-pyrimidine + formate + 2 phosphate + 3 H(+) [RHEA:23704]
  Cofactors: Zn(2+)
  Evidence for the pathway: by sequence model

Sub-pathway: riboflavin from 2-hydroxy-3-oxobutyl phosphate and 5-amino-6-(D-ribitylamino)uracil
Step 1 of 2: 6,7-dimethyl-8-ribityllumazine synthase, gene ribH (ABBFA_000094), UniProt B7GUW3, EC 2.5.1.78
  (2S)-2-hydroxy-3-oxobutyl phosphate + 5-amino-6-(D-ribitylamino)uracil = 6,7-dimethyl-8-(1-D-ribityl)lumazine + phosphate + 2 H2O + H(+) [RHEA:26152]
  Function: Catalyzes the formation of 6,7-dimethyl-8-ribityllumazine by condensation of 5-amino-6-(D-ribitylamino)uracil with 3,4-dihydroxy-2-butanone 4-phosphate. This is the penultimate step in the biosynthesis of riboflavin.
  Evidence for the pathway: by sequence model
